RPA complex

Organism: Homo sapiens

Subunits:
Replication protein A 70 kDa DNA-binding subunit (RPA1, UniProt P27694). As part of the heterotrimeric replication protein A complex (RPA/RP-A), binds and stabilizes single-stranded DNA intermediates, that form during DNA replication or upon DNA stress. It prevents their reannealing and in parallel, recruits and activates different proteins and complexes involved in DNA metabolism. Thereby, it plays an essential role both in DNA replication and the cellular response to DNA damage (PubMed:9430682). In the cellular response to DNA damage, the RPA complex controls DNA repair and DNA damage checkpoint activation. Through recruitment of ATRIP activates the ATR kinase a master regulator of the DNA damage response (PubMed:24332808). It is required for the recruitment of the DNA double-strand break repair factors RAD51 and RAD52 to chromatin in response to DNA damage (PubMed:17765923). Also recruits to sites of DNA damage proteins like XPA and XPG that are involved in nucleotide excision repair and is required for this mechanism of DNA repair (PubMed:7697716). Plays also a role in base excision repair (BER) probably through interaction with UNG (PubMed:9765279). Through RFWD3 may activate CHEK1 and play a role in replication checkpoint control. Also recruits SMARCAL1/HARP, which is involved in replication fork restart, to sites of DNA damage. May also play a role in telomere maintenance (PubMed:17959650). As part of the alternative replication protein A complex, aRPA, binds single-stranded DNA and probably plays a role in DNA repair. Compared to the RPA2-containing, canonical RPA complex, may not support chromosomal DNA replication and cell cycle progression through S-phase. The aRPA may not promote efficient priming by DNA polymerase alpha but could support DNA synthesis by polymerase delta in presence of PCNA and replication factor C (RFC), the dual incision/excision reaction of nucleotide excision repair and RAD51-dependent strand exchange (PubMed:19996105).
Replication protein A 32 kDa subunit (RPA2, UniProt P15927). As part of the heterotrimeric replication protein A complex (RPA/RP-A), binds and stabilizes single-stranded DNA intermediates, that form during DNA replication or upon DNA stress. It prevents their reannealing and in parallel, recruits and activates different proteins and complexes involved in DNA metabolism. Thereby, it plays an essential role both in DNA replication and the cellular response to DNA damage. In the cellular response to DNA damage, the RPA complex controls DNA repair and DNA damage checkpoint activation. Through recruitment of ATRIP activates the ATR kinase a master regulator of the DNA damage response. It is required for the recruitment of the DNA double-strand break repair factors RAD51 and RAD52 to chromatin in response to DNA damage. Also recruits to sites of DNA damage proteins like XPA and XPG that are involved in nucleotide excision repair and is required for this mechanism of DNA repair. Plays also a role in base excision repair (BER) probably through interaction with UNG. Through RFWD3 may activate CHEK1 and play a role in replication checkpoint control. Also recruits SMARCAL1/HARP, which is involved in replication fork restart, to sites of DNA damage. May also play a role in telomere maintenance.
Replication protein A 14 kDa subunit (RPA3, UniProt P35244). As part of the heterotrimeric replication protein A complex (RPA/RP-A), binds and stabilizes single-stranded DNA intermediates that form during DNA replication or upon DNA stress. It prevents their reannealing and in parallel, recruits and activates different proteins and complexes involved in DNA metabolism. Thereby, it plays an essential role both in DNA replication and the cellular response to DNA damage (PubMed:9430682). In the cellular response to DNA damage, the RPA complex controls DNA repair and DNA damage checkpoint activation. Through recruitment of ATRIP activates the ATR kinase a master regulator of the DNA damage response (PubMed:24332808). It is required for the recruitment of the DNA double-strand break repair factors RAD51 and RAD52 to chromatin, in response to DNA damage. Also recruits to sites of DNA damage proteins like XPA and XPG that are involved in nucleotide excision repair and is required for this mechanism of DNA repair (PubMed:7697716). Plays also a role in base excision repair (BER), probably through interaction with UNG (PubMed:9765279). Through RFWD3 may activate CHEK1 and play a role in replication checkpoint control. Also recruits SMARCAL1/HARP, which is involved in replication fork restart, to sites of DNA damage. May also play a role in telomere maintenance. RPA3 has its own single-stranded DNA-binding activity and may be responsible for polarity of the binding of the complex to DNA (PubMed:19010961). As part of the alternative replication protein A complex, aRPA, binds single-stranded DNA and probably plays a role in DNA repair. Compared to the RPA2-containing, canonical RPA complex, may not support chromosomal DNA replication and cell cycle progression through S-phase. The aRPA may not promote efficient priming by DNA polymerase alpha but could support DNA synthesis by polymerase delta in presence of PCNA and replication factor C (RFC), the dual incision/excision reaction of nucleotide excision repair and RAD51-dependent strand exchange (PubMed:19996105).